A KEGG module

## Reaction steps
Step 1: Acetyl-CoA => Acetoacetyl-CoA. 2 Acetyl-CoA <=> CoA + Acetoacetyl-CoA (R00238, EC 2.3.1.16, 2.3.1.9); catalysed by acetyl-CoA C-acetyltransferase (ACAT, atoB, K00626). Genes: human ACAT1, ACAT2; budding yeast ERG10; Arabidopsis AACT1, ACAT2; E. coli atoB, yqeF.
Step 2: Acetoacetyl-CoA => (R)-3-Hydroxybutanoyl-CoA. (R)-3-Hydroxybutanoyl-CoA + NADP+ <=> Acetoacetyl-CoA + NADPH + H+ (R01977, EC 1.1.1.36); catalysed by acetoacetyl-CoA reductase (phbB, K00023).
Step 3: (R)-3-Hydroxybutanoyl-CoA => Crotonoyl-CoA. (R)-3-Hydroxybutanoyl-CoA <=> Crotonoyl-CoA + H2O (R03027, EC 4.2.1.55); catalysed by 3-hydroxybutyryl-CoA dehydratase (croR, K17865).
Step 4: Crotonoyl-CoA => (2S)-Ethylmalonyl-CoA. (2S)-Ethylmalonyl-CoA + NADP+ <=> Crotonoyl-CoA + CO2 + NADPH + H+ (R09291, EC 1.3.1.85); catalysed by crotonyl-CoA carboxylase/reductase (ccr, K14446).
Step 5: (2S)-Ethylmalonyl-CoA => (2R)-Ethylmalonyl-CoA. (2S)-Ethylmalonyl-CoA <=> (2R)-Ethylmalonyl-CoA (R09979, EC 5.1.99.1); catalysed by methylmalonyl-CoA/ethylmalonyl-CoA epimerase (MCEE, epi, K05606). Genes: human MCEE.
Step 6: (2R)-Ethylmalonyl-CoA => (2S)-Methylsuccinyl-CoA. (2R)-Ethylmalonyl-CoA <=> (2S)-Methylsuccinyl-CoA (R09292, EC 5.4.99.63); catalysed by ethylmalonyl-CoA mutase (ecm, K14447).
Step 7: (2S)-Methylsuccinyl-CoA => 2-Methylfumaryl-CoA. (2S)-Methylsuccinyl-CoA + Electron-transferring flavoprotein <=> 2-Methylfumaryl-CoA + Reduced electron-transferring flavoprotein (R09293, EC 1.3.8.12); catalysed by (2S)-methylsuccinyl-CoA dehydrogenase (mcd, K14448).
Step 8: 2-Methylfumaryl-CoA => L-erythro-3-Methylmalyl-CoA. L-erythro-3-Methylmalyl-CoA <=> 2-Methylfumaryl-CoA + H2O (R05076, EC 4.2.1.148); catalysed by 2-methylfumaryl-CoA hydratase (mch, mcd, K14449).
Step 9: L-erythro-3-Methylmalyl-CoA => Propanoyl-CoA + Glyoxylate. Propanoyl-CoA + Glyoxylate <=> L-erythro-3-Methylmalyl-CoA (R00934, EC 4.1.3.24); catalysed by malyl-CoA/(S)-citramalyl-CoA lyase (mcl, K08691).
Step 10: Glyoxylate => L-Malyl-CoA. L-Malyl-CoA <=> Acetyl-CoA + Glyoxylate (R00473, EC 4.1.3.24); catalysed by malyl-CoA/(S)-citramalyl-CoA lyase (mcl, K08691).
Step 11: L-Malyl-CoA => (S)-Malate. L-Malyl-CoA + H2O <=> (S)-Malate + CoA (R10612, EC 3.1.2.30); catalysed by (3S)-malyl-CoA thioesterase (mcl2, K14451).
Step 12: From the product of step 9: Propanoyl-CoA => (S)-Methylmalonyl-CoA. ATP + Propanoyl-CoA + HCO3- <=> ADP + Orthophosphate + (S)-Methylmalonyl-CoA (R01859, EC 6.4.1.3); catalysed by propionyl-CoA carboxylase alpha subunit (PCCA, pccA, K01965), propionyl-CoA carboxylase beta subunit (PCCB, pccB, K01966). Genes: human PCCA, PCCB.
Step 13: (S)-Methylmalonyl-CoA => (R)-Methylmalonyl-CoA. (R)-Methylmalonyl-CoA <=> (S)-Methylmalonyl-CoA (R02765, EC 5.1.99.1); catalysed by methylmalonyl-CoA/ethylmalonyl-CoA epimerase (MCEE, epi, K05606). Genes: human MCEE.
Step 14: (R)-Methylmalonyl-CoA => Succinyl-CoA. (R)-Methylmalonyl-CoA <=> Succinyl-CoA (R00833, EC 5.4.99.2); catalysed by methylmalonyl-CoA mutase (MUT, K01847). Genes: human MMUT; E. coli scpA.

## Required orthologs, block by block
Step 1: acetyl-CoA C-acetyltransferase (ACAT, atoB, K00626)
Step 2: acetoacetyl-CoA reductase (phbB, K00023)
Step 3: 3-hydroxybutyryl-CoA dehydratase (croR, K17865)
Step 4: crotonyl-CoA carboxylase/reductase (ccr, K14446)
Step 5: ethylmalonyl-CoA mutase (ecm, K14447)
Step 6: (2S)-methylsuccinyl-CoA dehydrogenase (mcd, K14448)
Step 7: 2-methylfumaryl-CoA hydratase (mch, mcd, K14449)
Step 8: malyl-CoA/(S)-citramalyl-CoA lyase (mcl, K08691)
Step 9: (3S)-malyl-CoA thioesterase (mcl2, K14451)
Step 10: complex of propionyl-CoA carboxylase alpha subunit (PCCA, pccA, K01965) + propionyl-CoA carboxylase beta subunit (PCCB, pccB, K01966)
Step 11: methylmalonyl-CoA/ethylmalonyl-CoA epimerase (MCEE, epi, K05606)
Step 12: methylmalonyl-CoA mutase (MUT, K01847)

## Logical definition
K00626 K00023 K17865 K14446 K14447 K14448 K14449 K08691 K14451 K01965+K01966 K05606 K01847

## Organisms with the complete set
* 163 genomes: Bacteria 163
* Including Methylobacterium sp. NMS14P, Ruegeria pomeroyi, Ruegeria sp. TM1040, Ruegeria sp. AD91A, Ruegeria sp. THAF33, Ruegeria conchae

This module is Ethylmalonyl pathway.
KEGG module M00373
Class: Pathway modules > Carbohydrate metabolism > Other carbohydrate metabolism

## Pathways
* Glyoxylate and dicarboxylate metabolism (map00630)
* Metabolic pathways (map01100)
* Microbial metabolism in diverse environments (map01120)
* Carbon metabolism (map01200)

## References
* Zarzycki J et al. Mesaconyl-coenzyme A hydratase, a new enzyme of two central carbon metabolic pathways in bacteria. J Bacteriol 190:1366-74 (2008) doi:10.1128/JB.01621-07
* Erb TJ et al. Ethylmalonyl-CoA mutase from Rhodobacter sphaeroides defines a new subclade of coenzyme B12-dependent acyl-CoA mutases. J Biol Chem 283:32283-93 (2008) doi:10.1074/jbc.M805527200
